Organism: Prochlorococcus marinus (strain MIT 9313)

Sub-pathway: heme O from protoheme
Step 1 of 1: Protoheme IX farnesyltransferase, gene ctaB (PMT_1339), UniProt Q7V638, EC 2.5.1.141
  heme b + (2E,6E)-farnesyl diphosphate + H2O = Fe(II)-heme o + diphosphate [RHEA:28070]
  Location: Cell inner membrane; Multi-pass membrane protein
  Evidence for the pathway: by sequence model

Pathway: heme O biosynthesis (porphyrin-containing compound metabolism) in Prochlorococcus marinus (strain MIT 9313).
